Relations of Homo sapiens PAK4 in PhosphoSitePlus, through Pathway Commons

PAK4 controls phosphorylation of ARHGEF2 [PMID 20406887, 22072711, 24352660]; CTNNB1 [PMID 16199882, 16476742, 17287208, 17494752, 18220336, 19276368 and 57 more]; ESR1 [PMID 12374744, 15193262, 15604293, 16452229, 16741565, 17068199 and 10 more]; FH [PMID 22424773, 25159151, 30683654]; ITGB1BP1 [PMID 32005669]; ITGB5 [PMID 20507994]; LIMK1 [PMID 10559936, 10652353, 11784854, 15660133, 16219803, 16641196 and 16 more]; LIMK2 [PMID 11171090, 16790529, 19099536, 21423216, 21693580, 22492986 and 5 more]; MZF1 [PMID 24719451, 27251275, 30622337]; NFE2L2 [PMID 35108418]; PXN [PMID 16717130, 18664639, 18676874, 18986306, 19362540, 20406887 and 11 more]; RAN [PMID 16930555, 20068231, 20363803, 20805321, 21406692, 21712546 and 6 more]; RUNX1 [PMID 27251275, 32549768]; SNAI2 [PMID 28288135, 29849120, 37596321]; STMN2 [PMID 23893240, 24117733, 25869138]; TH [PMID 1680128, 7901013, 11359875, 16644734, 20166139, 23312004 and 3 more]; TP53 [PMID 15469940, 20847049, 22611192, 23201157, 25691063, 27496712]; WASL [PMID 18669648, 19651622, 20068231, 20071362, 20363803, 21097841 and 10 more].
PAK4 has its phosphorylation controlled by CDK15 [PMID 17192257, 18691976, 19369195, 20068231, 20071362, 20097925 and 16 more]; PRKCZ [PMID 17192257, 20686112, 22617229, 23841590, 23911959, 25159151 and 3 more]; PRKD1 [PMID 11668177, 17192257, 17494752, 18452278, 18669648, 18691976 and 55 more]; PRKD2 [PMID 17192257, 20686112, 22617229, 23841590, 23911959, 25159151 and 3 more].